Pathway: N(7)-methylguanine-tRNA biosynthesis
Organism: Xenopus laevis (African clawed frog)

Class: tRNA modification

Member: tRNA (guanine-N(7)-)-methyltransferase, gene mettl1, UniProt Q6NU94, EC 2.1.1.33, 2.1.1.-
  guanosine(46) in tRNA + S-adenosyl-L-methionine = N(7)-methylguanosine(46) in tRNA + S-adenosyl-L-homocysteine [RHEA:42708]
  a guanosine in mRNA + S-adenosyl-L-methionine => an N(7)-methylguanosine in mRNA + S-adenosyl-L-homocysteine [RHEA:60508]
  a guanosine in miRNA + S-adenosyl-L-methionine => an N(7)-methylguanosine in miRNA + S-adenosyl-L-homocysteine [RHEA:60512]
  Location: Nucleus
  Function: Catalytic component of METTL1-WDR4 methyltransferase complex that mediates the formation of N(7)-methylguanine in a subset of RNA species, such as tRNAs, mRNAs and microRNAs (miRNAs). Catalyzes the formation of N(7)-methylguanine at position 46 (m7G46) in a large subset of tRNAs that contain the 5'-RAGGU-3' motif within the variable loop. M7G46 interacts with C13-G22 in the D-loop to stabilize tRNA tertiary structure and protect tRNAs from decay. Also acts as a methyltransferase for a subset of internal N(7)-methylguanine in mRNAs. Internal N(7)-methylguanine methylation of mRNAs in response to stress promotes their relocalization to stress granules, thereby suppressing their translation. Also methylates a specific subset of miRNAs.
  Evidence for the pathway: by sequence model
Member: tRNA (guanine-N(7)-)-methyltransferase non-catalytic subunit wdr4, gene wdr4, UniProt Q7ZY78
  Location: Nucleus
  Function: Non-catalytic component of the METTL1-WDR4 methyltransferase complex required for the formation of N(7)-methylguanine in a subset of RNA species, such as tRNAs, mRNAs and microRNAs (miRNAs). In the METTL1-WDR4 methyltransferase complex, wdr4 acts as a scaffold for tRNA-binding. Required for the formation of N(7)-methylguanine at position 46 (m7G46) in a large subset of tRNAs that contain the 5'-RAGGU-3' motif within the variable loop. M7G46 interacts with C13-G22 in the D-loop to stabilize tRNA tertiary structure and protect tRNAs from decay. Also required for the formation of N(7)-methylguanine at internal sites in a subset of mRNAs. Also required for methylation of a specific subset of miRNAs.
  Evidence for the pathway: by sequence model
